Lysosomal-enzyme D-mannose
KEGG compound C03706

Reactions:
  UDP-N-acetyl-alpha-D-glucosamine + Lysosomal-enzyme D-mannose <=> UMP + Lysosomal-enzyme N-acetyl-D-glucosaminyl-phospho-D-mannose (R04291, EC 2.7.8.17)
